Reaction: D-arabinitol + NADP(+) = alpha-D-xylulofuranose + H(+) + NADPH
Mass and charge balanced.
Compounds:
- D-arabinitol (MNXM1018; chebi:18333), C5H12O5, charge 0, SMILES OC[C@@H](O)C(O)[C@H](O)CO
- NADP(+) (MNXM5; chebi:58349), C21H25N7O17P3, charge -3, SMILES NC(=O)C1=CC=C[N+]([C@@H]2O[C@H](COP(=O)([O-])OP(=O)([O-])OC[C@H]3O[C@@H](N4C=NC5=C4N=CN=C5N)[C@H](OP(=O)([O-])[O-])[C@@H]3O)[C@@H](O)[C@H]2O)=C1
- alpha-D-xylulofuranose (MNXM1371293; chebi:188998), C5H10O5, charge 0, SMILES OC[C@]1(O)OC[C@@H](O)[C@@H]1O
- H(+) (MNXM1; mnx:PROTON), H, charge 1, SMILES [H+]
- NADPH (MNXM738702; chebi:57783), C21H26N7O17P3, charge -4, SMILES NC(=O)C1=CN([C@@H]2O[C@H](COP(=O)([O-])OP(=O)([O-])OC[C@H]3O[C@@H](N4C=NC5=C4N=CN=C5N)[C@H](OP(=O)([O-])[O-])[C@@H]3O)[C@@H](O)[C@H]2O)C=CC1

The same reaction in each source database:
- KEGG: D-Arabitol + NADP+ <=> D-Xylulose + NADPH + H+
- ModelSEED: NADP + D-Lyxitol = NADPH + H+ + D-Lyxulose

Names: D-arabinitol:NADP+ oxidoreductase; ARD1p; D-arabinitol dehydrogenase (NADP+); D-arabitol dehydrogenase 1; NADP+-dependent D-arabitol dehydrogenase; R07143; D-arabinitol dehydrogenase (NADP(+))
EC numbers: 1.1.1.287 (D-arabinitol dehydrogenase (NADP(+)))
Source identifiers: KEGG R07143, ModelSEED rxn04941
MetaNetX MNXR197983
